MNXR99419: Fatty acid biosynthesis (n-C18:1)

Reaction: CO2 + NADP(+) + acyl carrier protein + Cis-octadec-11-enoyl-[acyl-carrier protein] (n-C18:1) + H2O = palmitoyl-[acyl-carrier protein] + carboxyacetyl-[acyl-carrier protein] + NADPH
Not balanced or not checked.
Compounds:
- CO2 (MNXM13; chebi:16526), CO2, charge 0, SMILES O=C=O
- NADP(+) (MNXM5; chebi:58349), C21H25N7O17P3, charge -3, SMILES NC(=O)C1=CC=C[N+]([C@@H]2O[C@H](COP(=O)([O-])OP(=O)([O-])OC[C@H]3O[C@@H](N4C=NC5=C4N=CN=C5N)[C@H](OP(=O)([O-])[O-])[C@@H]3O)[C@@H](O)[C@H]2O)=C1
- acyl carrier protein (named as in the source reaction)
- Cis-octadec-11-enoyl-[acyl-carrier protein] (n-C18:1) (MNXM89950; biggM:octeACP), C29H53N2O8PS*, charge -1, SMILES [*]OP(=O)([O-])OCC(C)(C)C(O)C(=O)NCCC(=O)NCCSC(=O)CCCCCCCCCCCCCCCC=C
- H2O (WATER; mnx:WATER), H2O, charge 0, SMILES [H]O[H]
- palmitoyl-[acyl-carrier protein] (MNXM728536; chebi:5697), C16H31OS*, charge 0, SMILES [*]SC(=O)CCCCCCCCCCCCCCC
- carboxyacetyl-[acyl-carrier protein] (MNXM731937; chebi:17330), C3H3O3S*, charge 0, SMILES [*]SC(=O)CC(=O)O
- NADPH (MNXM738702; chebi:57783), C21H26N7O17P3, charge -4, SMILES NC(=O)C1=CN([C@@H]2O[C@H](COP(=O)([O-])OP(=O)([O-])OC[C@H]3O[C@@H](N4C=NC5=C4N=CN=C5N)[C@H](OP(=O)([O-])[O-])[C@@H]3O)[C@@H](O)[C@H]2O)C=CC1

The same reaction in each source database:
- BiGG FASC181ACP (Fatty acid biosynthesis (n-C18:1)): Acyl carrier protein + CO2 CO2 + H2O H2O + Nicotinamide adenine dinucleotide phosphate + Cis-octadec-11-enoyl-[acyl-carrier protein] (n-C18:1) = 2 H+ + Malonyl-[acyl-carrier protein] + Nicotinamide adenine dinucleotide phosphate - reduced + Palmitoyl-ACP (n-C16:0ACP)
